Organism: Neocallimastix frontalis (Rumen fungus)

Sub-pathway: succinate from succinyl-CoA (ligase route)
Step 1 of 1: Succinate--CoA ligase [ADP-forming] subunit beta, hydrogenosomal, gene SCSB, UniProt P53587, EC 6.2.1.5
  succinate + ATP + CoA = succinyl-CoA + ADP + phosphate [RHEA:17661]
  Cofactors: Mg(2+)
  Location: Hydrogenosome
  Function: Succinyl-CoA synthetase functions in the citric acid cycle (TCA), coupling the hydrolysis of succinyl-CoA to the synthesis of ATP and thus represents the only step of substrate-level phosphorylation in the TCA. The beta subunit provides nucleotide specificity of the enzyme and binds the substrate succinate, while the binding sites for coenzyme A and phosphate are found in the alpha subunit.
  Evidence for the pathway: by sequence model

Pathway: tricarboxylic acid cycle (carbohydrate metabolism) in Neocallimastix frontalis (Rumen fungus).
